1,3-beta-D-glucan glucanohydrolase
KEGG reaction R00308

## Equation
1,3-beta-D-Glucan + H2O <=> D-Glucose + 1,3-beta-D-Glucan

## Compounds
  H2O (C00001, H2O)
  D-Glucose (C00031, C6H12O6)
  1,3-beta-D-Glucan (C00965, (C6H10O5)n)

## Substrate-product pairs
  D-Glucose / 1,3-beta-D-Glucan (RC00467)

## Pathways
  Starch and sucrose metabolism (map00500)
  Metabolic pathways (map01100)

## Enzymes
  glucan endo-1,3-beta-D-glucosidase (EC 3.2.1.39)
  glucan 1,3-beta-glucosidase (EC 3.2.1.58)

## Orthologs
  glucan endo-1,3-beta-D-glucosidase (EGLC, K01199)
  glucan 1,3-beta-glucosidase (K01210): budding yeast EXG2, BGL2, EXG1, SPR1
  glucan endo-1,3-beta-glucosidase 1/2/3 (GN1_2_3, K19891): Arabidopsis AT1G11820, AT1G66250, AT2G01630
  glucan endo-1,3-beta-glucosidase 4 (GN4, K19892): Arabidopsis AT3G13560
  glucan endo-1,3-beta-glucosidase 5/6 (GN5_6, K19893): Arabidopsis AT4G31140, AT5G58090

## Comment
  endo-type cleavage (ec 3.2.1.39)
  exo-type cleavage (ec 3.2.1.58)
  ec 3.2.1.58 forms alpha-D-Glucose (see R03115)
  Same as: R06204
